UDP-glycosyltransferase
Organism: Homo sapiens
Source: UniProt family, family

Members (22):
UGT1A1, UGT1A10, UGT1A3, UGT1A4, UGT1A5, UGT1A6, UGT1A7, UGT1A8, UGT1A9, UGT2A1, UGT2A2, UGT2A3, UGT2B10, UGT2B11, UGT2B15, UGT2B17, UGT2B28, UGT2B4, UGT2B7, UGT3A1, UGT3A2, UGT8